MNXR183929: reaction in the MetaNetX namespace

Reaction: TusA-L-cysteine-S-thiosulfonates + Acceptor + 3 H2O = a reduced two electron carrier + an [L-cysteine desulfurase] + 2 sulfite
Not balanced or not checked.

The same reaction in each source database:
- ModelSEED rxn41240: 3 H2O + Acceptor + TusA-L-cysteine-S-thiosulfonates = 3 H+ + 2 Sulfite + Donor-H2 + L-Cysteine-Desulfurases
